Steroid hormone biosynthesis (ec00140)

Organism: Escherichia coli K-12 MG1655
Source: ECMDB

Proteins
Arylsulfatase (aslA, b3801, P25549)

Metabolites
Aryl sulfate; Phenol; Sulfate; Water